Lipid IV(A) biosynthesis in Leptospira biflexa serovar Patoc (strain Patoc 1 / ATCC 23582 / Paris)

Class: Glycolipid biosynthesis

Sub-pathway: lipid IV(A) from (3R)-3-hydroxytetradecanoyl-[acyl-carrier-protein] and UDP-N-acetyl-alpha-D-glucosamine
Step 2 of 6: UDP-3-O-acyl-N-acetylglucosamine deacetylase, gene lpxC (LEPBI_I1868), UniProt B0SS82, EC 3.5.1.108
  a UDP-3-O-[(3R)-3-hydroxyacyl]-N-acetyl-alpha-D-glucosamine + H2O = a UDP-3-O-[(3R)-3-hydroxyacyl]-alpha-D-glucosamine + acetate [RHEA:67816]
  Cofactors: Zn(2+)
  Function: Catalyzes the hydrolysis of UDP-3-O-myristoyl-N-acetylglucosamine to form UDP-3-O-myristoylglucosamine and acetate, the committed step in lipid A biosynthesis.
  Evidence for the pathway: by sequence model
Step 6 of 6: Tetraacyldisaccharide 4'-kinase, gene lpxK (LEPBI_I0940), UniProt B0SMC0, EC 2.7.1.130
  a lipid A disaccharide + ATP = a lipid IVA + ADP + H(+) [RHEA:67840]
  Evidence for the pathway: by sequence model
